Regulator: GCR2
Species: Saccharomyces cerevisiae S288C
Database: Saccharomyces Genome Database
Regulator gene: YNL199C, Gcr2p

Targets (82):
- SNR128 (snR128), ncRNA: chromatin immunoprecipitation-chip
- SNR190 (snR190), ncRNA: chromatin immunoprecipitation-chip
- SNR40 (snR40), ncRNA: chromatin immunoprecipitation-chip
- SNR55 (snR55), ncRNA: chromatin immunoprecipitation-chip
- SNR57 (snR57), ncRNA: chromatin immunoprecipitation-chip
- SNR61 (snR61), ncRNA: chromatin immunoprecipitation-chip
- CDC19 (YAL038W), pyruvate kinase CDC19: chromatin immunoprecipitation-chip; microarray RNA expression level
- CYC3 (YAL039C), holocytochrome c synthase CYC3: chromatin immunoprecipitation-chip
- BDH1 (YAL060W), (R,R)-butanediol dehydrogenase: microarray RNA expression level
- PHO11 (YAR071W), acid phosphatase PHO11: microarray RNA expression level
- YRO2 (YBR054W), Yro2p: microarray RNA expression level
- IST2 (YBR086C), Ist2p: chromatin immunoprecipitation-chip
- RFC5 (YBR087W), replication factor C subunit 5: chromatin immunoprecipitation-chip
- PHO5 (YBR093C), acid phosphatase PHO5: microarray RNA expression level
- FZO1 (YBR179C), mitofusin: microarray RNA expression level
- PGI1 (YBR196C), glucose-6-phosphate isomerase: microarray RNA expression level
- PHO89 (YBR296C), Pho89p: microarray RNA expression level
- YCL020W, gag protein: microarray RNA expression level
- GLK1 (YCL040W), glucokinase: microarray RNA expression level
- YCL042W, uncharacterized protein: microarray RNA expression level
- YCP4 (YCR004C), flavodoxin-like fold family protein: microarray RNA expression level
- CIT2 (YCR005C), citrate (Si)-synthase CIT2: microarray RNA expression level
- GPM2 (YDL021W), phosphoglycerate mutase family protein GPM2: microarray RNA expression level
- TPI1 (YDR050C), triose-phosphate isomerase TPI1: microarray RNA expression level
- YDR210W-A, gag protein: microarray RNA expression level
- GNP1 (YDR508C), glutamine permease GNP1: chromatin immunoprecipitation-chip
- SMT3 (YDR510W), SUMO family protein SMT3: chromatin immunoprecipitation-chip
- BMH1 (YER177W), 14-3-3 family protein BMH1: chromatin immunoprecipitation-chip
- YFL002W-B, gag protein: microarray RNA expression level
- IRC7 (YFR055W), cysteine-S-conjugate beta-lyase IRC7: microarray RNA expression level
- HOP2 (YGL033W), Hop2p: microarray RNA expression level
- PNC1 (YGL037C), nicotinamidase: microarray RNA expression level
- YGR035C, uncharacterized protein: microarray RNA expression level
- ERG25 (YGR060W), methylsterol monooxygenase: chromatin immunoprecipitation-chip
- YGR161W-A, gag protein: microarray RNA expression level
- TDH3 (YGR192C), glyceraldehyde-3-phosphate dehydrogenase (phosphorylating) TDH3: chromatin immunoprecipitation-chip; microarray RNA expression level
- PFK1 (YGR240C), 6-phosphofructokinase subunit alpha: chromatin immunoprecipitation-chip
- YGR240C-A, uncharacterized protein: chromatin immunoprecipitation-chip
- ENO1 (YGR254W), phosphopyruvate hydratase ENO1: microarray RNA expression level
- SBP1 (YHL034C), Sbp1p: chromatin immunoprecipitation-chip
- ENO2 (YHR174W), phosphopyruvate hydratase ENO2: chromatin immunoprecipitation-chip; microarray RNA expression level
- PHO12 (YHR215W), acid phosphatase PHO12: microarray RNA expression level
- TDH1 (YJL052W), glyceraldehyde-3-phosphate dehydrogenase (phosphorylating) TDH1: microarray RNA expression level
- LCB3 (YJL134W), sphinganine kinase LCB3: microarray RNA expression level
- RPA34 (YJL148W), DNA-directed RNA polymerase I subunit RPA34: chromatin immunoprecipitation-chip
- CDC6 (YJL194W), AAA family ATPase CDC6: chromatin immunoprecipitation-chip
- ELO1 (YJL196C), fatty acid elongase ELO1: chromatin immunoprecipitation-chip
- TDH2 (YJR009C), glyceraldehyde-3-phosphate dehydrogenase (phosphorylating) TDH2: chromatin immunoprecipitation-chip; microarray RNA expression level
- MET3 (YJR010W), sulfate adenylyltransferase: chromatin immunoprecipitation-chip
- FBA1 (YKL060C), fructose-bisphosphate aldolase FBA1: chromatin immunoprecipitation-chip; microarray RNA expression level
- GPM1 (YKL152C), phosphoglycerate mutase GPM1: chromatin immunoprecipitation-chip; microarray RNA expression level
- YKL153W: microarray RNA expression level
- PDC1 (YLR044C), indolepyruvate decarboxylase 1: chromatin immunoprecipitation-chip
- ALT1 (YLR089C), alanine transaminase ALT1: microarray RNA expression level
- YPS3 (YLR121C), aspartyl protease: chromatin immunoprecipitation-chip
- YLR125W, uncharacterized protein: chromatin immunoprecipitation-chip
- FRE1 (YLR214W), ferric/cupric-chelate reductase: microarray RNA expression level
- DIC1 (YLR348C), Dic1p: microarray RNA expression level
- YLR349W: microarray RNA expression level
- YLR410W-A, gag protein: microarray RNA expression level
- IMD3 (YLR432W), IMP dehydrogenase IMD3: microarray RNA expression level
- HXT2 (YMR011W), hexose transporter HXT2: microarray RNA expression level
- PFK2 (YMR205C), 6-phosphofructokinase subunit beta: chromatin immunoprecipitation-chip
- YMR206W, uncharacterized protein: chromatin immunoprecipitation-chip
- TDA1 (YMR291W), protein kinase TDA1: microarray RNA expression level
- ERR3 (YMR323W), phosphopyruvate hydratase ERR3: microarray RNA expression level
- SUN4 (YNL066W), putative glucosidase SUN4: chromatin immunoprecipitation-chip
- YGP1 (YNL160W), Ygp1p: microarray RNA expression level
- CAF40 (YNL288W), CCR4-NOT core subunit CAF40: chromatin immunoprecipitation-chip
- CIT1 (YNR001C), citrate (Si)-synthase CIT1: microarray RNA expression level
- CMK2 (YOL016C), calmodulin-dependent protein kinase CMK2: microarray RNA expression level
- PHM7 (YOL084W), Phm7p: chromatin immunoprecipitation-chip
- ADH1 (YOL086C), alcohol dehydrogenase ADH1: chromatin immunoprecipitation-chip
- RUP1 (YOR138C), Rup1p: chromatin immunoprecipitation-chip
- SFL1 (YOR140W), Sfl1p: chromatin immunoprecipitation-chip
- WTM1 (YOR230W), transcriptional modulator: chromatin immunoprecipitation-chip
- TYE7 (YOR344C), Tye7p: microarray RNA expression level
- ERR1 (YOR393W), phosphopyruvate hydratase ERR1: microarray RNA expression level
- SKS1 (YPL026C), putative serine/threonine protein kinase SKS1: microarray RNA expression level
- ALD6 (YPL061W), aldehyde dehydrogenase (NADP(+)) ALD6: microarray RNA expression level
- GCR1 (YPL075W), transcription regulator GCR1: microarray RNA expression level
- ERR2 (YPL281C), phosphopyruvate hydratase ERR2: microarray RNA expression level
